Relations of Homo sapiens CKMT1A in Recon X, through Pathway Commons
The pairs below are inferred automatically from reactions and complexes. Any citations are for those, not for the pair itself.

CKMT1A controls consumption of N-phosphocreatinate(2-) [PMID 1917943, 2914937]; creatine [PMID 1917943, 2914937].
CKMT1A controls production of N-phosphocreatinate(2-) [PMID 1917943, 2324105, 2914937, 9722522, 10674997, 11154064 and 2 more]; creatine [PMID 1917943, 2914937].